Tnf: innate immunity interactions
Curated in InnateDB. Organism: Mus musculus.

- A2M interacts with Tnf (physical association). comigration in non denaturing gel electrophoresis, PMID 17725582
- Ahr interacts with Tnf (physical association; Tnf dna). chromatin immunoprecipitation assay, microglial cell, cerebral cortex, PMID 25690886
- Atf3 interacts with Tnf (physical association; Tnf dna). chromatin immunoprecipitation assay, bone marrow macrophage, bone marrow-derived macrophage, PMID 24317040; chromatin immunoprecipitation assay, macrophage, ascites, PMID 24951825
- Atf3 interacts with Tnf (transcriptional regulation). chromatin immunoprecipitation array, bone marrow macrophage, PMID 24317040
- Complex of 3 interactors (transcriptional regulation; Tnf dna). chromatin immunoprecipitation assay, PMID 20685965
- Egr1 interacts with Tnf (physical association; Tnf dna). unspecified method, PMID 18678874; chromatin immunoprecipitation assay, mast cell, bone marrow cell, PMID 21841136
- Ehmt1 interacts with Tnf (physical association; Tnf dna). chromatin immunoprecipitation assay, fibroblast, embryonic fibroblast cell line, PMID 21131967
- Elavl1 interacts with Tnf (physical association; Tnf dna). coimmunoprecipitation, macrophage, ascites, PMID 19447225
- FOS interacts with Tnf (transcriptional regulation; Tnf dna). affinity chromatography technology, macrophage, ascites, PMID 19285436
- Fos interacts with Tnf (physical association; Tnf dna). chromatin immunoprecipitation assays, macrophage, ascites, PMID 19285436; affinity chromatography technology, macrophage, ascites, PMID 19285436; chromatin immunoprecipitation assay, macrophage, peritoneal macrophage, PMID 25548221
- Hnrnpa0 interacts with Tnf (physical association; Tnf rna). coimmunoprecipitation, macrophage, PMID 12456657
- Irf1 interacts with Tnf (transcriptional regulation; Tnf dna). chromatin immunoprecipitation assays, macrophage, ascites, PMID 18802049
- Jun interacts with Tnf (physical association; Tnf dna). chromatin immunoprecipitation assays, macrophage, ascites, PMID 19285436; affinity chromatography technology, macrophage, ascites, PMID 19285436; chromatin immunoprecipitation assay, macrophage, peritoneal macrophage, PMID 21098092
- Junb interacts with Tnf (transcriptional regulation; Tnf dna). chromatin immunoprecipitation assay, dendritic cell, bone marrow-derived dendritic cell, PMID 20221401
- Notch1 interacts with Tnf (physical association; Tnf dna). chromatin immunoprecipitation assays, macrophage, ascites, PMID 19662631
- Nrip1 interacts with Tnf (physical association; Tnf dna). chromatin immunoprecipitation assay, monocyte, ascites, PMID 22388040
- Parp1 interacts with Tnf (physical association; Tnf dna). chromatin immunoprecipitation assay, microglial cell, brain, PMID 25161822
- Rel interacts with Tnf (physical association; Tnf rna). unspecified method, PMID 9802878; chromatin immunoprecipitation assay, dendritic cell, bone marrow, PMID 23075496
- Rela interacts with Tnf (physical association; Tnf dna). chromatin immunoprecipitation assays, macrophage, ascites, PMID 19285436; affinity chromatography technology, macrophage, ascites, PMID 19285436; chromatin immunoprecipitation assays, macrophage, ascites, PMID 19662631; chromatin immunoprecipitation assays, embryonic fibroblast cell line, PMID 17785847; chromatin immunoprecipitation assays, peritoneal macrophage, PMID 16413922; chromatin immunoprecipitation assay, dendritic cell, bone marrow-derived dendritic cell, PMID 20221401; chromatin immunoprecipitation assay, peritoneal macrophage, peritoneal cavity, PMID 20534538; chromatin immunoprecipitation assay, macrophage, peritoneal macrophage, PMID 21098092; chromatin immunoprecipitation assay, fibroblast, embryonic fibroblast cell line, PMID 21131967; chromatin immunoprecipitation assay, macrophage, ascites, PMID 21725320; chromatin immunoprecipitation assay, enterocyte, small intestine, PMID 21825016; chromatin immunoprecipitation assay, monocyte, ascites, PMID 22388040; chromatin immunoprecipitation assay, mast cell, liver, PMID 18772140; chromatin immunoprecipitation assay, macrophage, peritoneal macrophage, PMID 23857586; chromatin immunoprecipitation assay, microglial cell, brain, PMID 25161822; chromatin immunoprecipitation assay, macrophage, peritoneal macrophage, PMID 25548221; chromatin immunoprecipitation assay, microglial cell, cerebral cortex, PMID 25690886
- Rela interacts with Tnf (physical association; Tnf rna). chromatin immunoprecipitation assays, macrophage, ascites, PMID 19285436; affinity chromatography technology, macrophage, ascites, PMID 19285436; chromatin immunoprecipitation assays, macrophage, ascites, PMID 19662631; chromatin immunoprecipitation assays, embryonic fibroblast cell line, PMID 17785847; chromatin immunoprecipitation assays, peritoneal macrophage, PMID 16413922; chromatin immunoprecipitation assay, dendritic cell, bone marrow-derived dendritic cell, PMID 20221401; chromatin immunoprecipitation assay, peritoneal macrophage, peritoneal cavity, PMID 20534538; chromatin immunoprecipitation assay, macrophage, peritoneal macrophage, PMID 21098092; chromatin immunoprecipitation assay, fibroblast, embryonic fibroblast cell line, PMID 21131967; chromatin immunoprecipitation assay, macrophage, ascites, PMID 21725320; chromatin immunoprecipitation assay, enterocyte, small intestine, PMID 21825016; chromatin immunoprecipitation assay, monocyte, ascites, PMID 22388040; chromatin immunoprecipitation assay, mast cell, liver, PMID 18772140; chromatin immunoprecipitation assay, macrophage, peritoneal macrophage, PMID 23857586; chromatin immunoprecipitation assay, microglial cell, brain, PMID 25161822; chromatin immunoprecipitation assay, macrophage, peritoneal macrophage, PMID 25548221; chromatin immunoprecipitation assay, microglial cell, cerebral cortex, PMID 25690886
- Relb physically interacts with Tnf (physical interaction; Tnf dna). chromatin immunoprecipitation assays, stromal cell, spleen, PMID 15470505
- Tia1 interacts with Tnf (physical association; Tnf rna). electrophoretic mobility supershift assay, macrophage, ascites, PMID 10921895
- Tnf interacts with Irf8 (transcriptional regulation; Tnf dna). chromatin immunoprecipitation assays, macrophage, ascites, PMID 18802049
- Tnf interacts with Nfkb1 (physical association; Tnf dna). chromatin immunoprecipitation assays, macrophage, ascites, PMID 19662631
- Tnf interacts with Polr2a (physical association; Tnf dna). chromatin immunoprecipitation assay, macrophage, bone marrow, PMID 21726630
- Tnf interacts with Sfpi1 (physical association; Tnf dna). chromatin immunoprecipitation assays, macrophage, ascites, PMID 18802049
- Tnf interacts with Tial1 (physical association; Tnf rna). electrophoretic mobility supershift assay, macrophage, ascites, PMID 10921895
- Tnf interacts with Tnfrsf1b (physical association). surface plasmon resonance, PMID 11448951
- Tnfrsf1a interacts with Tnf (physical association). surface plasmon resonance, PMID 11448951; affinity chromatography technology, PMID 18621737; affinity chromatography technology, PMID 24469399
- Xbp1 interacts with Tnf (physical association). chromatin immunoprecipitation assay, macrophage, bone marrow, PMID 20351694
- Zfp64 interacts with Tnf (physical association; Tnf dna). chromatin immunoprecipitation assay, macrophage, peritoneal macrophage, PMID 23857586
- Zfp64 interacts with Tnf (transcriptional regulation; Tnf dna). chromatin immunoprecipitation assay, peritoneal macrophage, PMID 23857586